Relations of Homo sapiens MIR4294 in Comparative Toxicogenomics Database, through Pathway Commons

MIR4294 is affected by bisphenol A [PMID 31601247]; hydrogen peroxide [PMID 26339600].